2,2-dimethoxy-2-phenylacetophenone
Homo sapiens, Comparative Toxicogenomics Database, MeSH C452198

Interactions in context:
- 2,2-dimethoxy-2-phenylacetophenone promotes the reaction [ESR1 protein binds to ESR1 protein] (PMID 37696476)
- 2,2-dimethoxy-2-phenylacetophenone promotes the reaction [ESR2 protein binds to ESR2 protein] (PMID 37696476)
